# Simple Partial Status Epilepticus
Organism: Homo sapiens
Source: DisGeNet, disease

Members (67):
- ABCC2, ANK3, AQP4, ATP2A2, BDNF, BECN1, CASP1, CASP3, CASP8, CAT, CCL2, CCL3, CCR10, CCR2, CCR3, CCR7, CCR8, CCR9, CD40, CDH2, CNR1, CRH, DMD, EIF2AK2, EIF2AK3, EIF2S1, EPO, FOS, GAP43, GDNF, GRIA2, GRM1, GRM5, HMOX1, HSPB1, IL1RN, JUN, JUNB, JUND, KCNK5, KCNMA1, LAMP2, MEF2C, NGF, NOS1, NOS2, NTF3, NTRK2, NTRK3, PDXK
- PNPO, PTGS2, PTK2B, RET, SCN8A, SLC12A5, SLC8A1, SLC8A3, SNTA1, SRC, SSTR1, SSTR2, SSTR3, SSTR4, SSTR5, TNF, VEGFA